Organism: Xanthomonas citri pv. citri (strain 306)

Sub-pathway: glycine from L-threonine
Step 1 of 2: L-threonine 3-dehydrogenase, gene tdh (XAC1022), UniProt Q8PNN2, EC 1.1.1.103
  L-threonine + NAD(+) = (2S)-2-amino-3-oxobutanoate + NADH + H(+) [RHEA:13161]
  Cofactors: Zn(2+)
  Location: Cytoplasm
  Evidence for the pathway: by sequence model

Pathway: L-threonine degradation via oxydo-reductase pathway (amino-acid degradation) in Xanthomonas citri pv. citri (strain 306).
